mothers against decapentaplegic homolog 6
KEGG ortholog K04677
Symbol: SMAD6

Pathways
  TGF-beta signaling pathway (map04350)

Diseases
  Aortic valve disease (H00554)
  Craniosynostoses (H02160)

Genes in model organisms
  Homo sapiens (human): SMAD6, SMAD7
  Mus musculus (house mouse): Smad6
  Drosophila melanogaster (fruit fly): Dad
  Rattus norvegicus (rat): Smad6
  Danio rerio (zebrafish): smad6a, smad6b

Cross-references
  GO: 0070411

References
  Glesne D and Huberman E. Smad6 is a protein kinase X phosphorylation substrate and is required for HL-60 cell differentiation. Oncogene 25:4086-98 (2006) doi:10.1038/sj.onc.1209436
